One subsystem of iRhto1108C (BioModels MODEL2408140001), a genome-scale metabolic model of an unnamed organism: 11 reactions and 14 genes.
The model assigns no subsystems; reactions are grouped by the KEGG pathway of their KEGG reaction, so a group may be only a fragment of its pathway.

- 2-dehydropantoate + H+ + NADPH => NADP(+) + (R)-pantoate in the cytoplasm. 2-dehydropantoate 2-reductase (EC 1.1.1.169), encoded by PAN5 [rt5909] or rt8154.
- beta-alanine + ATP + (R)-pantoate => AMP + H+ + (R)-pantothenate + diphosphate in the cytoplasm. pantothenate synthase (EC 6.3.2.1), encoded by PAN6 [rt2107].
- ATP + (R)-pantothenate => (R)-4'-phosphopantothenic acid + ADP + H+ in the cytoplasm. pantothenate kinase (EC 2.7.1.33), encoded by CAB1 [rt5817].
- (R)-4'-phosphopantothenic acid + CTP + L-cysteine => N-[(R)-4-phosphonopantothenoyl]-L-cysteine + CMP + H+ + diphosphate in the cytoplasm. phosphopantothenate-cysteine ligase (EC 6.3.2.5), encoded by CAB2 [rt0510].
- N-[(R)-4-phosphonopantothenoyl]-L-cysteine + H+ => carbon dioxide + pantetheine 4'-phosphate in the cytoplasm. phosphopantothenoylcysteine decarboxylase (EC 4.1.1.36), encoded by CAB3 [rt0168].
- ATP + H+ + pantetheine 4'-phosphate => 3'-dephospho-CoA + diphosphate in the cytoplasm. pantetheine-phosphate adenylyltransferase (EC 2.7.7.3), encoded by CAB4 [rt6481].
- ATP + 3'-dephospho-CoA => ADP + coenzyme A + H+ in the cytoplasm. dephospho-CoA kinase (EC 2.7.1.24), encoded by CAB5 [rt2746].
- H+ + 2 pyruvate => 2-acetyllactic acid + carbon dioxide in the mitochondrion. acetolactate synthase (EC 2.2.1.6), encoded by (ILV6 [rt1432] and ILV2 [rt7317]) or ILV2 [rt7317].
- 2-oxoglutarate + L-valine <=> 3-methyl-2-oxobutanoate + L-glutamate in the cytoplasm. valine transaminase (EC 2.6.1.42), encoded by BAT2 [rt5646] or rt6485.
- 2-oxoglutarate + L-valine <=> 3-methyl-2-oxobutanoate + L-glutamate in the mitochondrion. valine transaminase (EC 2.6.1.42), encoded by BAT1 [rt6242].
- 3-methyl-2-oxobutanoate + H2O + 5,10-methylenetetrahydrofolate => 2-dehydropantoate + THF in the mitochondrion. 3-methyl-2-oxobutanoate hydroxymethyltransferase (EC 2.1.2.11), encoded by ECM31 [rt0075].

Subsystem: Pantothenate and CoA biosynthesis